Pathway figure: Metabolic Profiles Point Out Metabolic Pathways Pivotal in Two Glioblastoma (GBM) Cell Lines, U251 and U-87MG
Paper: Metabolic Profiles Point Out Metabolic Pathways Pivotal in Two Glioblastoma (GBM) Cell Lines, U251 and U-87MG. Filipa Martins, et al. Biomedicines. 2023 Jul;11(7):2041. PMC10377067, F7
Candidate Homo sapiens genes, from OCR of the figure and alias matching: G6PD, FAS, ACADS, ACADM, GLS

Caption: Impact of key metabolites in the gene expression and metabolic profiles of two GBM cell lines: U251 and U-87MG. The uptake of glucose occurs through the GLUT1 transporter. Hexokinase 2 (HKII) is the first rate-limiting enzyme in the glycolytic pathway. Glucose-6-phosphate can be diverted to the pentose phosphate pathway (PPP) through glucose-6-phosphate dehydrogenase (G6PD), contributing to nucleotide synthesis. Glycolysis-derived pyruvate can be converted into lactate, which can be exported and imported by the monocarboxylate transporters MCT4 and MCT1, respectively. Pyruvate oxidation catalyzed by pyruvate dehydrogenase (PDHA) creates acetyl-CoA, which can enter the TCA cycle. Acetyl-CoA can also be derived from ketone body oxidation, which occurs through 3-oxoacid CoA-transferase 1 (SCOT) and acetyl-CoA acetyltransferase 1 (ACAT1). Acetyl-CoA is also a product of fatty acid β-oxidation, where ACADS and ACADM are involved in the breakdown of small- and medium-chain fatty acids, respectively. Acetyl-CoA can be deviated to supply fatty acid synthesis, which occurs through fatty acid synthase (FAS), contributing to phospholipid synthesis. Glutamine is transported through LAT1, SNAT1, SNAT2, and SNAT3, and is hydrolyzed by glutaminase (GLS) into glutamate, generating nitrogen, which is then used for amino acid, purine, and pyrimidine synthesis. Glutamate can also be imported through GLT-1 and GLAST, then being converted into α-ketoglutarate, entering the TCA cycle, or into glutamine, through glutamine synthase (GLNS). Glutamine-derived α-ketoglutarate entering the TCA cycle and contributing to fatty acid metabolism reinforces the importance of glutamine, which is not only used for biomass production, but also for energetic purposes. Glutamine-derived glutamate is used as a nitrogen source in the synthesis of serine from glucose-derived 3-phosphoglycerate. Serine can be converted into glycine, supplying one-carbon metabolism (folate and methionine cycle), from which cysteine is synthesized through the transsulfuration pathway. Glutamate and cystine, alongside glycine, constitute the three components of glutathione, the cell’s most important reactive oxygen species (ROS) scavenger and detoxifying agent. Arrows mean decrease (↓), and increase (↑). Unknown or uncertain course is (?) signed.
